Pathway figure: Molecular interactions in the Akt/mTOR signaling pathway.IP3K: Inositol-triphosphate 3-kinase; PDK: phosphoinositide-dependent kinase; TSC: tuberous sclerosis complex; Rheb: Ras homolog enriched in brain; mTOR: mammalian target of rapamycin
Paper: Activation of the Akt/mTOR signaling pathway: a potential response to long-term neuronal loss in the hippocampus after sepsis. Jia-nan Guo, et al. Neural Regen Res. 2017 Nov;12(11):1832-1842. PMC5745837, Figure 7
Possible Homo sapiens genes, matched automatically to the figure's text: MTOR, C2, TSC2, TSC1, RHEB
